Oxidative pressure induced apoptosis via the endogenous (mitochondrial) pathway and exogenous (death receptor) pathway
Mitochondrial dysfunction in ovarian aging. Shuxin Ma, et al. Chin Med J (Engl). 2025 Oct 31;138(23). PMC12700758, F2

Oxidative pressure induced apoptosis via the endogenous (mitochondrial) pathway and exogenous (death receptor) pathway. Apaf-1: Apoptotic protease activating factor 1; ATP: Adenosine triphosphate; CASP: Caspase; Cyt-c: Cytochrome c; dATP: 2′-deoxy-ATP; DISC: Death-inducing signaling complex; FADD: FAS-associated protein with death domain; MMP: Mitochondrial membrane potential; ROS: Reactive oxygen species; TNFα: Tumor necrosis factor alpha; tBid: Truncated Bid

Text mining of the figure suggests these Homo sapiens genes: TNF, FAS, FADD, BID, CASP8, CASP3, BAX
